Acetyl-CoA biosynthesis in Listeria monocytogenes serovar 1/2a (strain ATCC BAA-679 / EGD-e)

Class: Metabolic intermediate biosynthesis

Sub-pathway: acetyl-CoA from acetate
Step 1 of 2: Acetate kinase 1, gene ackA1 (lmo1581), UniProt Q8Y6V0, EC 2.7.2.1
  acetate + ATP = acetyl phosphate + ADP [RHEA:11352]
  Cofactors: Mg(2+), Mn(2+)
  Location: Cytoplasm
  Evidence for the pathway: by sequence model
Step 1 of 2: Acetate kinase 2, gene ackA2 (lmo1168), UniProt Q8Y7V1, EC 2.7.2.1
  acetate + ATP = acetyl phosphate + ADP [RHEA:11352]
  Cofactors: Mg(2+), Mn(2+)
  Location: Cytoplasm
  Function: Catalyzes the formation of acetyl phosphate from acetate and ATP. Can also catalyze the reverse reaction.
  Evidence for the pathway: by sequence model
